# Loop diuretic
KEGG drug group DG01748

Class:
Cardiovascular agent

Members:
Furosemide type diuretic
DG00272  Furosemide
D00331  Furosemide (JP18/USP/INN)  <JP/US>
D07999  Sodium furosemide
D08001  Furosemide diolamine
DG00273  Torasemide
D00382  Torsemide (USP); Torasemide (JAN/INN)  <JP/US>
D08619  Torasemide sodium
D01323  Azosemide (JP18/USAN/INN)  <JP>
Piretanide type diuretic
D00247  Bumetanide (JP18/USP/INN)  <US>
D01634  Piretanide (JAN/USAN/INN)
Etacrynic acid
D00313  Ethacrynic acid (USP); Etacrynic acid (JP18/INN)  <US>
D04079  Ethacrynate sodium (USP)  <US>
D02386  Ticrynafen (USAN); Tienilic acid (INN)
D05093  Muzolimine (USAN/INN)
D04111  Etozolin (USAN/INN)
D04520  Indacrinone (USAN/INN)
D05323  Ozolinone (USAN)
D09772  Alilusem potassium (JAN)
